Relations of Homo sapiens ALPG in Comparative Toxicogenomics Database, through Pathway Commons

ALPG is affected by 17alpha-ethynylestradiol [PMID 18936297]; 17beta-estradiol [PMID 15993745, 23019147]; 3,3',5,5'-tetrabromobisphenol A [PMID 33476716]; 4-hydroxy-17beta-estradiol [PMID 15993745]; BKM120 [PMID 36139627]; N(alpha)-methyl-L-tryptophan [PMID 31054353]; N-nitrosodiethylamine [PMID 21527772]; atrazine [PMID 22378314]; benzo[a]pyrene [PMID 27901495, 35870112]; benzo[a]pyrene diol epoxide I [PMID 20018196]; bisphenol A [PMID 19371625, 23019147, 33476716]; daidzein [PMID 15993745]; dicrotophos [PMID 28302478]; diethylstilbestrol [PMID 19371625, 22414680]; equol [PMID 15993745]; genistein [PMID 19371625, 23019147, 25136773, 26865667]; lithium chloride [PMID 23527032]; perfluorooctanoic acid [PMID 31896193]; progesterone [PMID 31896193]; sodium arsenite [PMID 34032870]; sotorasib [PMID 36139627]; succimer [PMID 26378955]; sulforaphane [PMID 31838189]; trametinib [PMID 36139627]; valproic acid [PMID 24383497, 25979313, 28001369, 29154799].
ALPG is affected by zearalenone [PMID 19371625].